Reaction: L-valine (MNXM199) [side 1] + Na(+) (MNXM27) [side 1] + glycine (MNXM29) [side 2] = L-valine (MNXM199) [side 2] + Na(+) (MNXM27) [side 2] + glycine (MNXM29) [side 1]
Mass and charge balanced. Transport between compartments.
Compounds:
- L-valine (MNXM199; chebi:57762), C5H11NO2, charge 0, SMILES CC(C)[C@H]([NH3+])C(=O)[O-]
- Na(+) (MNXM27; chebi:29101), Na, charge 1, SMILES [Na+]
- glycine (MNXM29; chebi:57305), C2H5NO2, charge 0, SMILES [NH3+]CC(=O)[O-]

The same reaction in each source database:
- BiGG: Sodium [cytosol] + L-Valine [cytosol] + Glycine [extracellular] = Glycine [cytosol] + Sodium [extracellular] + L-Valine [extracellular]
- VMH: Sodium [extracellular] + Glycine [cytosol] + L-valine [extracellular] => Sodium [cytosol] + Glycine [extracellular] + L-valine [cytosol]

Names: Y+LAT2 Utilized transport

Source identifiers: BiGG r1852, VMH r1852
MetaNetX MNXR105769
